# R-spondin
Organism: Homo sapiens
Source: UniProt family, family

Members (4):
- RSPO1, RSPO2, RSPO3, RSPO4